MNXR111641: R08060

Reaction: methanofuran + formate = N-formylmethanofuran + H2O
Mass and charge balanced.
Compounds:
- methanofuran (MNXM162764; chebi:58151), C34H40N4O15, charge -4, SMILES [NH3+]CC1=CC(COC2=CC=C(CCNC(=O)CC[C@H](NC(=O)CC[C@H](NC(=O)CC[C@H](C(=O)[O-])[C@@H](CCC(=O)[O-])C(=O)[O-])C(=O)[O-])C(=O)[O-])C=C2)=CO1
- formate (MNXM39; chebi:15740), CHO2, charge -1, SMILES [H]C(=O)[O-]
- N-formylmethanofuran (MNXM726625; chebi:57727), C35H39N4O16, charge -5, SMILES O=CNCC1=CC(COC2=CC=C(CCNC(=O)CC[C@H](NC(=O)CC[C@H](NC(=O)CC[C@H](C(=O)[O-])[C@@H](CCC(=O)[O-])C(=O)[O-])C(=O)[O-])C(=O)[O-])C=C2)=CO1
- H2O (WATER; mnx:WATER), H2O, charge 0, SMILES [H]O[H]
EC numbers: 1.2.7.12 (formylmethanofuran dehydrogenase); 1.2.99.5 (Transferred entry: 1.2.7.12)

The same reaction in each source database:
- KEGG R08060: Formylmethanofuran + H2O <=> Formate + Methanofuran
- Rhea 24686: N-formylmethanofuran + H2O = methanofuran + formate
- ModelSEED rxn07849 (R08060): H2O + Formylmethanofuran = Formate + Methanofuran
